MNXR168194: 23S rRNA (uracil(747)-C(5))-methyltransferase

Reaction: uridine(747) in 23S rRNA + S-adenosyl-L-methionine = 5-methyluridine(747) in 23S rRNA + S-adenosyl-L-homocysteine
Not balanced or not checked.
Compounds:
- uridine(747) in 23S rRNA (MNXM1089936; rheaG:10154)
- S-adenosyl-L-methionine (MNXM1363767; chebi:59789), C15H23N6O5S, charge 1, SMILES C[S+](CC[C@H]([NH3+])C(=O)[O-])C[C@H]1O[C@@H](N2C=NC3=C2N=CN=C3N)[C@H](O)[C@@H]1O
- 5-methyluridine(747) in 23S rRNA (MNXM1089937; rheaG:10155)
- S-adenosyl-L-homocysteine (MNXM1102167; chebi:57856), C14H20N6O5S, charge 0, SMILES NC1=NC=NC2=C1N=CN2[C@@H]1O[C@H](CSCC[C@H]([NH3+])C(=O)[O-])[C@@H](O)[C@H]1O
EC numbers: 2.1.1.189 (23S rRNA (uracil(747)-C(5))-methyltransferase)

The same reaction in each source database:
- Rhea 42628: uridine(747) in 23S rRNA + S-adenosyl-L-methionine = 5-methyluridine(747) in 23S rRNA + S-adenosyl-L-homocysteine + H(+)
